Peptidoglycan recycling in Bordetella pertussis (strain Tohama I / ATCC BAA-589 / NCTC 13251)

Class: Cell wall biogenesis

Member: Anhydro-N-acetylmuramic acid kinase, gene anmK (BP2957), UniProt Q7VUW3, EC 2.7.1.170
  1,6-anhydro-N-acetyl-beta-muramate + ATP + H2O = N-acetyl-D-muramate 6-phosphate + ADP + H(+) [RHEA:24952]
  Function: Catalyzes the specific phosphorylation of 1,6-anhydro-N-acetylmuramic acid (anhMurNAc) with the simultaneous cleavage of the 1,6-anhydro ring, generating MurNAc-6-P. Is required for the utilization of anhMurNAc either imported from the medium or derived from its own cell wall murein, and thus plays a role in cell wall recycling.
  Evidence for the pathway: by sequence model
Member: Beta-hexosaminidase, gene nagZ (BP2080), UniProt Q7VWV8, EC 3.2.1.52
  Hydrolysis of terminal non-reducing N-acetyl-D-hexosamine residues in N-acetyl-beta-D-hexosaminides.
  Location: Cytoplasm
  Function: Plays a role in peptidoglycan recycling by cleaving the terminal beta-1,4-linked N-acetylglucosamine (GlcNAc) from peptide-linked peptidoglycan fragments, giving rise to free GlcNAc, anhydro-N-acetylmuramic acid and anhydro-N-acetylmuramic acid-linked peptides.
  Evidence for the pathway: by sequence model
